Organism: Homo sapiens
Source: Ramilowski location, location

Members (397):
- ABCB10, ABCB6, ABCB7, ABCB8, ACTN1, ACTN2, ADPRH, ADPRHL1, ADPRS, AFG3L2, AGK, AIFM3, APOO, APOOL, ATAD1, ATAD3A, ATAD3C, ATP5F1D, ATP5F1E, ATP5MC1, ATP5MC2, ATP5MC3, ATP5MJ, ATP5MK, ATP5PD, BAK1, BAX, BCL2, BCL2L1, BCL2L13, BCL2L2, BCS1L, BDH1, BID, BIK, BNIP3, BRI3BP, C10orf62, C19orf12, CCDC90B, CD52, CHAT, CHST12, CHST9, CISD1, CISD2, CLU, COA1, COA3, COQ2
- COX10, COX11, COX14, COX15, COX16, COX18, COX20, COX6C, COX7A2L, COX7C, COX8A, CPT1A, CPT1B, CPT1C, CPT2, CRAT, CRLS1, CROT, CYB5R2, CYB5R3, CYB5RL, CYC1, CYP11A1, CYP11B1, CYP11B2, CYP27A1, CYP27B1, CYP2C8, DHODH, DMPK, DNAAF4, DNAJC15, DNAJC19, ERGIC1, FAM210A, FAM210B, FATE1, FDX2, FIS1, FKBP2, FKBP8, FUNDC1, FUNDC2, GCK, GDAP1, GDPD1, GDPD2, GDPD3, GHITM, GIMAP2
- GIMAP5, GNPAT, GPAM, GPAT2, GPSM2, GRAMD4, GUCA1A, HIGD1A, HIGD1B, HIGD1C, HIGD2A, HK1, HK2, HK3, HKDC1, HLTF, HPCAL1, HSD3B1, HSD3B2, HTRA2, IFI27, IFI27L1, IFI27L2, IFI6, IMMP1L, IMMP2L, KCNE2, KCNE3, KCNE5, KLC2, KMO, KNCN, LANCL1, LANCL2, LANCL3, LETM1, LETM2, LETMD1, MAOA, MAOB, MAPK8IP1, MARCHF5, MCL1, MCU, MCUB, MCUR1, MFF, MFN1, MFN2, MFSD13A
- MGST3, MICOS10, MICU1, MIEF1, MIEF2, MPC1, MPC1L, MPC2, MPV17, MRS2, MS4A4E, MT-ATP6, MT-ATP8, MT-CO1, MT-CO2, MT-CO3, MT-ND1, MT-ND2, MT-ND3, MT-ND4, MT-ND4L, MT-ND5, MT-ND6, MTARC1, MTARC2, MTCH1, MTCH2, MTFP1, MTX1, MUL1, MYC, NAT8L, NDFIP1, NDUFA1, NDUFA11, NDUFA13, NDUFA3, NDUFB1, NDUFB3, NDUFB4, NDUFB5, NDUFB6, NDUFB8, NDUFC1, NDUFC2, NDUFV3, NNT, OMA1, OPA1, OST4
- OXA1L, PARL, PCNX1, PEMT, PGAM5, PHB1, PHB2, PINK1, PLA2G4B, PLAAT3, PLAAT4, PLD6, PLN, PLSCR1, PLSCR2, PLSCR3, PLSCR4, PLSCR5, PNPLA7, PRKCA, PSENEN, PSMC1, PSMC3, PSMC4, PSMC5, PTPN20, RAB11FIP5, REEP1, RHOT1, RHOT2, RMDN3, RNF144B, RNF149, RNF185, RNF5, ROMO1, SAMM50, SCAMP1, SCAMP2, SCAMP3, SCAMP4, SCAMP5, SCGN, SDHC, SDHD, SFXN1, SFXN2, SFXN3, SFXN4, SFXN5
- SLC17A1, SLC17A2, SLC17A3, SLC17A4, SLC17A5, SLC17A6, SLC17A7, SLC17A8, SLC17A9, SLC18A3, SLC19A4P, SLC25A1, SLC25A10, SLC25A11, SLC25A12, SLC25A13, SLC25A14, SLC25A15, SLC25A16, SLC25A18, SLC25A19, SLC25A2, SLC25A20, SLC25A21, SLC25A22, SLC25A23, SLC25A24, SLC25A25, SLC25A26, SLC25A27, SLC25A28, SLC25A29, SLC25A3, SLC25A30, SLC25A31, SLC25A32, SLC25A33, SLC25A34, SLC25A35, SLC25A36, SLC25A37, SLC25A38, SLC25A39, SLC25A4, SLC25A40, SLC25A41, SLC25A42, SLC25A43, SLC25A44, SLC25A45
- SLC25A46, SLC25A47, SLC25A48, SLC25A5, SLC25A51, SLC25A52, SLC25A53, SLC25A6, SLC27A3, SLC30A1, SLC30A10, SLC35E1, SLC35E2B, SLC37A2, SLC37A3, SLC37A4, SLC44A1, SLC8B1, SLC9B1, SLC9B2, SMCP, SMDT1, SMIM3, SMIM8, SNN, SOBP, SORD, SPG7, SPNS1, SPNS2, SPNS3, SPRN, STARD13, STING1, STUM, STX17, SURF1, SV2A, TAPT1, TIMM10, TIMM10B, TIMM17A, TIMM17B, TIMM21, TIMM22, TIMM23, TIMM23B, TIMM50, TIMM9, TIMMDC1
- TM2D1, TMCO1, TMCO3, TMEM11, TMEM126A, TMEM126B, TMEM135, TMEM141, TMEM14A, TMEM14B, TMEM14C, TMEM14EP, TMEM165, TMEM186, TMEM205, TMEM242, TMEM262, TMEM42, TMEM65, TMEM70, TOMM20, TOMM20L, TOMM22, TOMM40, TOMM40L, TOMM5, TOMM6, TOMM7, TOMM70, TTC14, TTC32, UBAC2, UBIAD1, UCP1, UCP2, UCP3, UQCR10, UQCR11, UQCRFS1, UQCRQ, VAMP1, VDAC1, VDAC2, VDAC3, VMA21, VRK2, YME1L1

Category: mitochondrion membrane